Pathway figure: Pyruvate metabolic pathway
Paper: Generation of Metabolically Diverse Strains of Streptococcus pyogenes during Survival in Stationary Phase . Daniel N. Wood, et al. J Bacteriol. 2009 Oct;191(20):6242-6252. PMC2753042, FIG. 1

Caption: Pyruvate metabolic pathway. The PA pathway for the catabolism of lactate generates a single molecule of ATP for each molecule of lactate consumed. The PE pathway recycles NAD+ but does not directly produce ATP. The conversion of pyruvate to acetyl-CoA can be achieved through either pyruvate formate lyase or pyruvate dehydrogenase. The enzymes are boxed, and the shaded arrow represents the direction of the pathway.
